Organism: Caldicellulosiruptor saccharolyticus (strain ATCC 43494 / DSM 8903 / Tp8T 6331)

Sub-pathway: L-glutamate 5-semialdehyde from L-glutamate
Step 2 of 2: Gamma-glutamyl phosphate reductase, gene proA (Csac_1708), UniProt A4XK60, EC 1.2.1.41
  L-glutamate 5-semialdehyde + phosphate + NADP(+) = L-glutamyl 5-phosphate + NADPH + H(+) [RHEA:19541]
  Location: Cytoplasm
  Function: Catalyzes the NADPH-dependent reduction of L-glutamate 5-phosphate into L-glutamate 5-semialdehyde and phosphate. The product spontaneously undergoes cyclization to form 1-pyrroline-5-carboxylate.
  Evidence for the pathway: by sequence model

Pathway: L-proline biosynthesis (amino-acid biosynthesis) in Caldicellulosiruptor saccharolyticus (strain ATCC 43494 / DSM 8903 / Tp8T 6331).
